Ubiquinone and other terpenoid-quinone biosynthesis in Acetobacter pomorum
Subsystem of Ankrah2021 - Genome scale metabolic model of Drosophila gut microbe Acetobacter pomorum (BioModels MODEL2002040003), a genome-scale metabolic model of Acetobacter pomorum. It holds 1 reaction and 2 genes.

reaction | equation | compartment | EC | gene rule | PMID
S-adenosylmethione:2-demthylmenaquinole methyltransferase (menaquinone 8) | 2-Demethylmenaquinol 8 + S-Adenosyl-L-methionine → S-Adenosyl-L-homocysteine + H+ + Menaquinol 8 | cytoplasm | 2.1.1.163, 1.6.5.2 | ApDm4_0581 and ApDm4_1779 | -